Organism: Mycobacterium tuberculosis H37Rv
Source: Abasy Atlas
Method: natural decomposition of the regulatory network into locally independent modules

Genes:
- Rv1556: HTH-type transcriptional regulator
- atpA: ATP synthase subunit alpha
- cyp138: cytochrome P450 Cyp138
- cysO: sulfur carrier protein CysO
- mmpL6: transmembrane transport protein MmpL6
- moeZ: adenylyltransferase/sulfurtransferase
- trxC: thioredoxin TrxC

Regulatory module: Module M1.29: cysteine biosynthetic process
Enriched processes: cysteine biosynthetic process (GO:0019344, q = 8.2e-03)
